n-TUtca2 mouse PMID:18373496
Organism: Mus musculus
Type: Gene Ontology causal activity model

Activities:
1. activity of n-TUtca2 [mutant phenotype: PMID 18373496]
   occurs in: liver [PMID 18373496]
   is causally upstream of or within gene expression [mutant phenotype: PMID 18373496]

Gene products: n-TUtca2